# Ccl21
Organism: Mus musculus

Receptors in cell-cell communication lists:
1. Ackr4 (Atypical chemokine receptor 4): listed by CellChatDB v2; CCL signalling; secreted signaling; KEGG: mmu04060
2. Ccr7 (C-C chemokine receptor type 7): listed by CellChatDB v2; CCL signalling; secreted signaling; KEGG: mmu04060